Pathway figure: Stiffness-induced acute lung injury and pulmonary hypertension
Paper: Substrate stiffness-dependent exacerbation of endothelial permeability and inflammation: mechanisms and potential implications in ALI and PH (2017 Grover Conference Series). Pratap Karki, et al. Pulm Circ. 2018 Apr-Jun;8(2):2045894018773044. PMC5987909, Fig. 4
Text mining of the figure suggests these Homo sapiens genes: RHO, ICAM1, CTSK, PAH

Caption: Mechanism of stiffness-induced ALI and PH. During ALI, pathogens or their virulent components induce inflammatory response by facilitating the leukocyte extravasation and may also simultaneously increase endothelial permeability by the activation of GEF-H1/Rho signaling pathway. The increased ECM proteins and adhesion molecules synthesis is mediated by NFkB pathway which acts as a feedback mechanism to increase stiffness. In pulmonary hypertension (PH), the causes yet to be known induce pulmonary artery stiffening with increased flow pulsatility which possibly initiates inflammation and EC dysfunction.
